MNXR139488: N-isopropylammelide isopropylaminohydrolase

Reaction: cyanurate + NH4(+) = H(+) + ammelide + H2O
Mass and charge balanced.
Compounds:
- cyanurate (MNXM1100781; chebi:38028), C3H3N3O3, charge 0, SMILES OC1=NC(O)=NC(O)=N1
- NH4(+) (MNXM729302; chebi:28938), H4N, charge 1, SMILES [H][N+]([H])([H])[H]
- H(+) (MNXM1; mnx:PROTON), H, charge 1, SMILES [H+]
- ammelide (MNXM2636; chebi:28134), C3H4N4O2, charge 0, SMILES NC1=NC(O)=NC(O)=N1
- H2O (WATER; mnx:WATER), H2O, charge 0, SMILES [H]O[H]
EC numbers: 3.5.4.42 (N-isopropylammelide isopropylaminohydrolase); 3.5.99.4 (Transferred entry: 3.5.4.42)

The same reaction in each source database:
- KEGG R06967 (N-isopropylammelide isopropylaminohydrolase): Ammelide + H2O <=> Cyanuric acid + Ammonia
- MetaCyc RXN-8017: 2 H+ + ammelide + H2O => cyanuric acid + ammonium
- ModelSEED rxn04776 (N-isopropylammelide isopropylaminohydrolase; R06967): H2O + H+ + Ammelide = NH3 + Cyanuric acid
- ModelSEED rxn45208: H2O + H+ + Ammelide = Cyanuric acid + NH4+
